EC 1.97.1.B1: iodate reductase (BRENDA)
Reaction: iodate + reduced acceptor = iodite + acceptor + H2O
Class: Oxidoreductases > Other oxidoreductases > Sole sub-subclass for oxidoreductases that do not belong in the other subclasses
Synonyms: aioA, Idr, IdrA, PSCT_04485

Yamazaki, C.; Kashiwa, S.; Horiuchi, A.; Kasahara, Y.; Yamamura, S.; Amachi, S. A novel dimethylsulfoxide reductase family of molybdenum enzyme, Idr, is involved in iodate respiration by Pseudomonas sp. SCT (2020), Environ. Microbiol., 22, 2196-2212 .
Organisms: Pseudomonas sp. SCT
Protein: idrA (A0A391NTR7)
Natural substrates and products: iodate + reduced acceptor -> iodite + H2O + acceptor
Substrates and products: iodate + reduced methyl viologen -> iodite + H2O + methyl viologen
Cofactors: molybdenum cofactor
Metals and ions: Molybdenum (the enzyme sequence includes a motif associated with a [3Fe-4S] cluster (CX2CX3CX70S) and a molybdopterin guanine dinucleotide coordination motif)
Inhibitors (-): 2-heptyl-4-hydroxyquinoline N-oxide (HQNO, inhibits groth on iodate and iodate reduction completely); antimycin A (inhibits groth on iodate and iodate reduction completely); potassium cyanide (inhibits groth on iodate and iodate reduction completely); rotenone (inhibits groth on iodate and iodate reduction completely)
Specific activity: 2.15 µmol/min/mg (cell extract, cells are grown under iodate-respiring conditions, pH and temperature not specified in the publication)
Function: evolution (the enzyme belongs to a dimethylsulfoxide reductase family of molybdenum enzymes, gene PSCT_04485 encoding IdrA (AioA) defines a distinct clade within the dimethylsulfoxide (DMSO) reductase family. The idr genes (idrABP1P2) form an operon-like structure); metabolism (Idr proteins and high affinity terminal oxidases (Cbb3 and Cyd), various H2O2 scavengers, and chlorite (ClO2 -) dismutase-like proteins are expressed specifically or abundantly under iodate-respiring conditions. Quantitative transcription analysis of the genes potentially involved in iodate respiration); physiological function (Pseudomonas sp. strain SCT is capable of using iodate (IO3-) as a terminal electron acceptor for anaerobic respiration. Periplasmic iodate reductase (Idr) is a possible key enzyme. Idr is a respiratory iodate reductase, and both O2 and H2O2 are formed as by-products of iodate respiration. Iodate-dependent H2O2 formation occurs biologically during iodate respiration)
Expression: up-regulated (the idr genes (idrABP1P2) form an operon-like structure, and their transcription is upregulated under iodate-respiring conditions, expression analysis and comparative proteomic analysis of strain SCT grown on iodate and nitrate, detailed overview)
Localisation: periplasm
Source tissue: Pseudomonas strain SCT grows on 4 mM iodate as the electron acceptor, but it is not able to grow on a concentration above 5 mM iodate, comparative proteomic analysis, overview
Cloning: gene idrA, DNA and amino acid sequence determination and analysis, sequence comparisons, the idr genes (idrABP1P2) form an operon-like structure, phylogenetic analysis and tree
Names used: aioA; Idr; IdrA; PSCT_04485